MNXR111452: R07869

Reaction: (9Z,12Z,15Z)-octadecatrienoate + O2 = (13S)-hydroperoxy-(9Z,11E,15Z)-octadecatrienoate
Mass and charge balanced.
Compounds:
- (9Z,12Z,15Z)-octadecatrienoate (MNXM1108303; chebi:32387), C18H29O2, charge -1, SMILES CC/C=C\C/C=C\C/C=C\CCCCCCCC(=O)[O-]
- O2 (MNXM735438; chebi:15379), O2, charge 0, SMILES O=O
- (13S)-hydroperoxy-(9Z,11E,15Z)-octadecatrienoate (MNXM732341; chebi:58757), C18H29O4, charge -1, SMILES CC/C=C\C[C@@H](/C=C/C=C\CCCCCCCC(=O)[O-])OO
EC numbers: 1.13.11.12 (linoleate 13S-lipoxygenase)

The same reaction in each source database:
- KEGG R07869: (9Z,12Z,15Z)-Octadecatrienoic acid + Oxygen <=> 13(S)-HPOT
- MetaCyc RXN-1321: dioxygen + alpha-linolenate => 13(S)-HpOTre
- Rhea 34495: (9Z,12Z,15Z)-octadecatrienoate + O2 = (13S)-hydroperoxy-(9Z,11E,15Z)-octadecatrienoate
- ModelSEED rxn07659 (R07869; alpha-linolenate 13-lipoxygenase): O2 + Linolenate = 13(S)-HPOT
- ModelSEED rxn23469 (alpha-linolenate 13-lipoxygenase; RXN-1321.d): O2 + Linolenate = 13(S)-HPOT
